HBEGF
Type: protein
Organism: Homo sapiens
Identifier: Q99075
Protein name: Proheparin-binding EGF-like growth factor

Curated causal relations that act on it:
ADAM17 (Disintegrin and metalloproteinase domain-containing protein 17) up-regulates the activity of HBEGF by cleavage.
  Evidence (PMID 26284334; Homo sapiens): ADAM17 is involved in the release and activation of several growth factors and cytokine receptor ligands. Among the growth factors activated by ADAM17 are TGF-alpha, amphiregulin, epiregulin and HB-EGF

MMP1 (Interstitial collagenase) up-regulates the activity of HBEGF by cleavage.
  Evidence (PMID 20946474; Homo sapiens, ovary cancer cell line): We have recently reported that HB-EGF is a substrate of MT1-MMP and that removal of the N-terminal fragment of HB-EGFby MT1-MMP converts the former into a hyperactive growthfactor that does not require heparin as a co-factor.

MMP3 (Stromelysin-1) up-regulates HBEGF by cleavage.
  Evidence (PMID 11043579; Homo sapiens, breast cancer cell): It was concluded that mmp-3 cleaves hb-egf at a specific site in the jm domain and that this enzyme might regulate the conversion of hb-egf from being a juxtacrine to a paracrine/autocrine growth factor.